MNXR180330: TR_met727_c_m

Reaction: Cytochrome c2 (MNXM731962) [side 1] = Cytochrome c2 (MNXM731962) [side 2]
Mass and charge balanced. Transport between compartments.
Compounds:
- Cytochrome c2 (MNXM731962; seedM:cpd00110), C42H42FeN8O8S2*4, charge -2, SMILES [*]NC(=O)[C@H](CSC(C)C1=C(C)C2=N/C1=C\C1=C(C)C(CCC(=O)[O-])=C3/C=C4\N=C(/C=C5/C(C)=C(C(C)SC[C@H](NC([*])=O)C(=O)N[*])/C(=C/2)N5[Fe]N13)C(C)=C4CCC(=O)[O-])NC([*])=O

The same reaction in each source database:
- ModelSEED rxn33525 (TR_met727_c_m): Cytochrome c2+ [inside] = Cytochrome c2+ [outside]
